NmlR - Streptococcaceae
Streptococcaceae, RegPrecise 3

Biological process: Carbonyl stress response
Effector: Methylglyoxal; Formaldehyde; Nitric oxide
Regulator family: MerR
Regulator type: Transcription factor
Regulation mode: activator
Genomes: Streptococcus pneumoniae TIGR4 (2 genes); Streptococcus agalactiae 2603V/R (4 genes); Streptococcus mutans UA159 (4 genes); Streptococcus uberis 0140J (4 genes); Lactococcus lactis subsp. cremoris SK11 (6 genes); Lactococcus lactis subsp. lactis Il1403 (6 genes); Streptococcus suis 05ZYH33 (1 genes); Streptococcus gallolyticus UCN34 (4 genes)
Most common sites: TATTGACTTAAAGTTCACT, GCTTGACTTGGAGTCAACT, CCTTGACTTGGAGTTAACT, TCTTGACTTGAAGTTAACT, ACTTGACTTGAAGTAGACT, ACTTGACTTAGAGTCCACT

Regulated gene orthologs, most conserved first:
- nmlR (Carbonyl stress response transcriptional regulator, MerR family): 7 of 8 genomes (SP_1856, SAG0427, SMU.677, SUB1075, LACR_2072, L0246, GALLO_0910)
- adhC (Alcohol dehydrogenase, zinc-containing (EC 1.1.1.1)): 6 of 8 genomes (SP_1855, SAG0429, SMU.1867c, SUB0101, SSU05_1388, GALLO_1312)
- yphH (Hypothetical protein): 4 of 8 genomes (SAG0426, SUB1074, LACR_1623, L178204)
- adhY (Predicted aldo/keto reductase): 2 of 8 genomes (SMU.678, GALLO_0911)
- ypiA (Short chain dehydrogenase): 2 of 8 genomes (LACR_1627, L179660)
- yphK (hypothetical protein): 1 of 8 genomes (L179277)
- yphJ (4-carboxymuconolactone decarboxylase (EC 4.1.1.44)): 1 of 8 genomes (L178933)
- yphI (hypothetical protein): 1 of 8 genomes (L178621)
